MNXR165630: diferric-transferrin reductase

Reaction: Fe(III)2-[transferrin] (MNXM1090810) + NADH (MNXM10) = Fe(II)2-[transferrin] (MNXM1563460) + NAD(+) (MNXM8)
Not balanced or not checked.
Compounds:
- Fe(III)2-[transferrin] (MNXM1090810; rheaG:14032)
- NADH (MNXM10; chebi:57945), C21H27N7O14P2, charge -2, SMILES NC(=O)C1=CN([C@@H]2O[C@H](COP(=O)([O-])OP(=O)([O-])OC[C@H]3O[C@@H](N4C=NC5=C4N=CN=C5N)[C@H](O)[C@@H]3O)[C@@H](O)[C@H]2O)C=CC1
- Fe(II)2-[transferrin] (MNXM1563460; rheaG:19561)
- NAD(+) (MNXM8; chebi:57540), C21H26N7O14P2, charge -1, SMILES NC(=O)C1=CC=C[N+]([C@@H]2O[C@H](COP(=O)([O-])OP(=O)([O-])OC[C@H]3O[C@@H](N4C=NC5=C4N=CN=C5N)[C@H](O)[C@@H]3O)[C@@H](O)[C@H]2O)=C1
EC numbers: 1.16.1.2 (diferric-transferrin reductase)

The same reaction in each source database:
- Rhea 13841: Fe(II)2-[transferrin] + NAD(+) + H(+) = Fe(III)2-[transferrin] + NADH
